Proposed scheme for a second messenger pathway triggered by TGFB1 leading to the induction of ZEBRA
Transforming Growth Factor Beta 1 Stimulates Expression of the Epstein-Barr Virus BZLF1 Immediate-Early Gene  Product ZEBRA by an Indirect Mechanism Which  Requires the MAPK Kinase Pathway. Hassan Fahmi, et al. J Virol. 2000 Jul;74(13):5810-5818. PMC112075, F12

Proposed scheme for a second messenger pathway triggered by TGF-β1 leading to the induction of ZEBRA. (A) In Raji and B95-8 cells, TGF-β1 causes activation of PKC and/or initiation of the Raf-MEK-ERK MAPK cascade. TGF-β1 also used an activity determined by the method described by Gorman et al. () as an additional signaling pathway to mediate the induction of ZEBRA expression. (B) In Mutu I cells, the Raf-MEK-ERK MAPK cascade is used as signal transducer. Moreover a cross talk between pathways will lead to a Raf-independent MEK1,2 activation. Thick arrows represent proposed routes. PD98059 acts by inhibiting the activation of MEK1,2 by Raf kinase, U0126 acts both on inactive and active forms of MEK1,2. GF-109203X is a potent inhibitor of PKC.
